erucin
Mus musculus, Comparative Toxicogenomics Database, MeSH C073539

Erucin results in increased activity of promoter:
- Gsta3 (PMID 19232536)
